MNXR206402: reaction in the MetaNetX namespace

Reaction: 1-tetradecanoyl-sn-glycerol 3-phosphate (MNXM1371573) + tetradecanoate (MNXM314) = Phosphatidylglycerol (ditetradecanoyl, n-C14:0) (MNXM737417) + H2O (WATER)
Not balanced or not checked.
Compounds:
- 1-tetradecanoyl-sn-glycerol 3-phosphate (MNXM1371573; chebi:72683), C17H33O7P, charge -2, SMILES CCCCCCCCCCCCCC(=O)OC[C@@H](O)COP(=O)([O-])[O-]
- tetradecanoate (MNXM314; chebi:30807), C14H27O2, charge -1, SMILES CCCCCCCCCCCCCC(=O)[O-]
- Phosphatidylglycerol (ditetradecanoyl, n-C14:0) (MNXM737417; biggM:pg140), C34H66O10P, charge -1, SMILES CCCCCCCCCCCCCC(=O)OCC(COP(=O)([O-])OCC(O)CO)OC(=O)CCCCCCCCCCCCC
- H2O (WATER; mnx:WATER), H2O, charge 0, SMILES [H]O[H]

The same reaction in each source database:
- VMH PLIPA2G140: Water + Phosphatidylglycerol (ditetradecanoyl, n-C14:0) => h + tetradecanoate (n-C14:0) + 1-Acyl-sn-glycero-3-phosphoglycerol (n-C14:0)
